Organism: Talaromyces variabilis HXQ-H-1
Core enzymes: PKS-NRPS

Genes, in cluster order
- iccA (QBQ83704.1): polyketide synthase-nonribosomal peptide synthetase IccA
- iccC (QBQ83705.1): cytochrome P450 monooxygenase IccC
- ORF1: hydrolase ORF1
- ORF2: major facilitator superfamily transporter ORF2
- iccH (QBQ83706.1): short-chain dehydrogenase/reductase IccH
- iccE (QBQ83707.1): epimerase IccE
- iccD (QBQ83708.1): SAM-dependent Diels-Alderase IccD
- iccF (QBQ83709.1): cytochrome P450 monooxygenase IccF
- iccB (QBQ83710.1): trans-acting enoylreductase IccB
- iccG (QBQ83711.1): NADH-dependent flavin oxidoreductase IccG

References: PMID 30905148, doi:10.1021/jacs.9b02204

The cluster makes ilicicolin H (FunBGCs FBGC00274).